Candidate Homo sapiens genes, from OCR of the figure and alias matching: ATF6, XBP1, EIF2A, ATF4

Caption: Branches of the UPR signalling pathway. The ER resident BiP (Hsp70) binds the luminal tails of PERK, ATF6 and IRE1 to suppress their activity. When the levels of unfolded protein are elevated, BiP is titrated away, enhancing PERK-dependent phosphorylation of the translation initiation factor eIF2α, which leads to the suppression of protein synthesis and the activation of the transcription factor ATF4. Concomitantly, IRE1 is activated to mediate the expression of Xbp1/Hac1, which drives a global transcriptional induction of chaperones and quality control factors that maintain unfolded protein levels within a narrow range. When the stress that triggers UPR is chronic or extremely severe, PERK signalling drives the ATF4-dependent expression of the transcription factor CHOP, and its downstream products trigger apoptotic cell death. ATF4/6, activating transcription factor 4/6; BiP, immunoglobulin heavy-chain-binding protein; CHOP, CCAAT/enhancer-binding protein (C/EBP) homologous protein; ER, endoplasmic reticulum; eIF2α, eukaryotic initiation factor 2α; Hac1, homologous to ATF6/CrebI; Hsp70, heat-shock protein 70; IRE1, inositol-requiring enzyme 1; PERK, double-stranded RNA-dependent protein kinase-like ER; UPR, unfolded protein response; Xbp1, X-box binding protein 1.
Paper: Protein quality control—linking the unfolded protein response to disease. Douglas M. Cyr, et al. EMBO Rep. 2009 Nov;10(11):1206-1210. PMC2775177, F1
Pathway figure: Branches of the UPR signalling pathway
